One subsystem of iLB1027_lipid, a genome-scale metabolic model of Phaeodactylum tricornutum CCAP 1055/1: 31 reactions and 24 genes.

- H+ + Homogentisate + All-trans-Nonaprenyl diphosphate → 2-Methyl-6-solanyl-1,4-benzoquinol + CO2 + Diphosphate in the chloroplast. Homogentisate solanesyltransferase, encoded by PHATRDRAFT_2738.
- H+ + Homogentisate + Phytyl diphosphate → 2-Methyl-6-phytylquinol + CO2 + Diphosphate in the chloroplast. Homogentisate phytyltransferase (EC 2.5.1.115), encoded by PHATRDRAFT_37858.
- 2-Methyl-6-phytylquinol + S-Adenosyl-L-methionine → 2,3-Dimethyl-5-phytylquinol + S-Adenosyl-L-homocysteine + H+ in the chloroplast. 2-methyl-6-phytylquinol methyltransferase (EC 2.1.1.295), encoded by PHATRDRAFT_33530.
- 2,3-Dimethyl-5-phytylquinol → Gamma-Tocopherol in the chloroplast. Tocopherol cyclase (gamma) (EC 5.5.1.24), encoded by PHATRDRAFT_draft1025.
- S-Adenosyl-L-methionine + Gamma-Tocopherol → S-Adenosyl-L-homocysteine + Alpha-Tocopherol + H+ in the chloroplast. Gamma-tocopherol methyltransferase (EC 2.1.1.95), encoded by TMT.
- 2-Methyl-6-phytylquinol → Delta-Tocopherol in the chloroplast. Tocopherol cyclase (delta) (EC 5.5.1.24), encoded by PHATRDRAFT_draft1025.
- S-Adenosyl-L-methionine + Delta-Tocopherol → S-Adenosyl-L-homocysteine + Beta-Tocopherol + H+ in the chloroplast. Delta-tocopherol methyltransferase (EC 2.1.1.95), encoded by TMT.
- S-Adenosyl-L-methionine + Beta-Tocopherol → S-Adenosyl-L-homocysteine + Alpha-Tocopherol + H+ in the chloroplast. Beta-tocopherol methyltransferase, no gene assigned.
- 3-(4-Hydroxyphenyl)pyruvate + H+ + NADH → 3 4 Hydroxyphenyl lactate + NAD+ in the mitochondria. 3  4 hydroxyphenyl  lactate formation (EC 1.1.1.237, 1.1.1.222), encoded by PHATRDRAFT_34800.
- 3 4 Hydroxyphenyl lactate → Trans 4 Hydroxycinnamate + H2O in the mitochondria. 4 hydroxycinnamate formation (EC 4.2.1.-), no gene assigned.
- Trans 4 Hydroxycinnamate + ATP + CoA → AMP + P coumaroyl CoA C30H38N7O18P3S1 + Diphosphate in the mitochondria. P coumaroyl CoA formation (EC 6.2.1.12), encoded by CCL1.
- CoA + P coumaroyl CoA C30H38N7O18P3S1 + H2O + NAD+ → 4 hydroxybenoyl CoA + Acetyl-CoA + H+ + NADH in the mitochondria. 4 hydroxybenzoyl CoA formation, no gene assigned.
- 4 hydroxybenoyl CoA + H2O → 4-Hydroxybenzoate + CoA + H+ in the mitochondria. 4 hydroxybenzoate formation (EC 3.1.2.23), encoded by PHATRDRAFT_33198.
- 4-Hydroxybenzoate + All-trans-Nonaprenyl diphosphate → 3-Nonaprenyl-4-hydroxybenzoate + Diphosphate in the mitochondria. Hydroxybenzoate Nonaprenyltransferase, encoded by PHATRDRAFT_12269 and PHATRDRAFT_38985 and PHATRDRAFT_35064 and Phatr3_EG00791.
- 3-Nonaprenyl-4-hydroxybenzoate + H+ + NADH + O2 → 3-Nonaprenyl-4,5-dihydroxybenzoate + H2O + NAD+ in the mitochondria. Hydroxylation of 3-nonaaprenyl-4-hydroxybenzoate (NADH), no gene assigned.
- 3-Nonaprenyl-4,5-dihydroxybenzoate + S-Adenosyl-L-methionine → S-Adenosyl-L-homocysteine + H+ + 3-nonaprenyl-4-hydroxy-5-methoxybenzoate in the mitochondria. Dihydroxynonaprenylbenzoate methyltransferase, encoded by PHATRDRAFT_9984 and PHATRDRAFT_38985 and PHATRDRAFT_35064 and Phatr3_EG00791.
- H+ + 3-nonaprenyl-4-hydroxy-5-methoxybenzoate → 2-nonaprenyl-6-methoxyphenol + CO2 in the mitochondria. 3-Nonaprenyl-4-hydroxy-5-methoxybenzoate decarboxylation, no gene assigned.
- 2-nonaprenyl-6-methoxyphenol + O2 → 2-nonaprenyl-6-methoxy-1,4-benzoquinone + H2O in the mitochondria. Ubiquinone biosynthesis monooxgenase COQ6, encoded by PHATRDRAFT_16283 and PHATRDRAFT_38985 and PHATRDRAFT_35064 and Phatr3_EG00791.
- 2-nonaprenyl-6-methoxy-1,4-benzoquinone + S-Adenosyl-L-methionine → S-Adenosyl-L-homocysteine + H+ + 2-nonaprenyl-3-methyl-6-methoxy-1,4-benzoquinone in the mitochondria. 2-methoxy-6-nonaprenyl-1,4-benzoquinol methylase, encoded by PHATRDRAFT_47199 and PHATRDRAFT_38985 and PHATRDRAFT_35064 and Phatr3_EG00791.
- H+ + 2-nonaprenyl-3-methyl-6-methoxy-1,4-benzoquinone + NADPH + O2 → 2-Decaprenyl-3-methyl-5-hydroxy-6-methoxy-1,4-benzoquinone + H2O + NADP+ in the mitochondria. Ubiquinone biosynthesis COQ7, encoded by PHATRDRAFT_48932 and PHATRDRAFT_38985 and PHATRDRAFT_35064 and Phatr3_EG00791.
- 2-Decaprenyl-3-methyl-5-hydroxy-6-methoxy-1,4-benzoquinone + S-Adenosyl-L-methionine → S-Adenosyl-L-homocysteine + H+ + Ubiquinone-9 in the mitochondria. Ubiquinone biosynthesis methyltransferase COQ3, encoded by PHATRDRAFT_9984 and PHATRDRAFT_38985 and PHATRDRAFT_35064 and Phatr3_EG00791.
- 3-Nonaprenyl-4-hydroxybenzoate + H+ + NADPH + O2 → 3-Nonaprenyl-4,5-dihydroxybenzoate + H2O + NADP+ in the mitochondria. Hydroxylation of 3-nonaaprenyl-4-hydroxybenzoate (NADP), no gene assigned.
- 3 H+ + 4alpha-Methylfecosterol + 3 NADPH + 3 O2 → CO2 + Fecosterol + 4 H2O + 3 NADP+ in the cytosol. Fecosterol synthesis, encoded by PHATRDRAFT_10852 and PHATRDRAFT_48864 and PHATRDRAFT_12043.
- Fecosterol → Episterol in the cytosol. C 8 sterol isomerase, encoded by PHATRDRAFT_36801.
- Chorismate ⇌ Isochorismate in the chloroplast. Isochorismate synthase (EC 5.4.4.2), encoded by Phatr3_EG01588.
- 2-Oxoglutarate + H+ + Isochorismate → CO2 + 2-Succinyl-5-enolpyruvyl-6-hydroxy-3-cyclohexene-1-carboxylate in the chloroplast. 2-succinyl-5-enolpyruvyl-6-hydroxy-3-cyclohexene-1-carboxylate synthase (EC 2.2.1.9), encoded by Phatr3_EG01588.
- 2-Succinyl-5-enolpyruvyl-6-hydroxy-3-cyclohexene-1-carboxylate → 2-Succinyl-6-hydroxy-2,4-cyclohexadiene-1-carboxylate + Pyruvate in the chloroplast. 2-succinyl-6-hydroxy-2,4-cyclohexadiene-1-carboxylate synthase, encoded by Phatr_11048.
- 2-Succinyl-6-hydroxy-2,4-cyclohexadiene-1-carboxylate → H2O + O-Succinylbenzoate in the chloroplast. O-succinylbenzoate synthase (EC 4.2.1.113), encoded by Phatr_11048.
- ATP + CoA + O-Succinylbenzoate → AMP + Diphosphate + O-Succinylbenzoyl-CoA in the peroxisome/glyoxysome. O-succinylbenzoate-CoA ligase (EC 6.2.1.26), encoded by PHATRDRAFT_46146.
- H+ + O-Succinylbenzoyl-CoA → 1,4-Dihydroxy-2-naphthoyl-CoA + H2O in the peroxisome/glyoxysome. O-succinylbenzoate-CoA dehydratase, encoded by PHATRDRAFT_draft371.
- 1,4-Dihydroxy-2-naphthoyl-CoA + H2O → CoA + 1,4-Dihydroxy-2-naphthoate + H+ in the peroxisome/glyoxysome. 1,4-dihydroxy-2-naphthoyl-CoA hydrolase (EC 4.1.3.36), no gene assigned.

Genes: TMT, PHATRDRAFT_33530, PHATRDRAFT_2738, PHATRDRAFT_37858, PHATRDRAFT_draft1025, PHATRDRAFT_34800, CCL1, PHATRDRAFT_33198, PHATRDRAFT_12269, PHATRDRAFT_38985, PHATRDRAFT_35064, Phatr3_EG00791, PHATRDRAFT_10852, PHATRDRAFT_48864, PHATRDRAFT_12043, PHATRDRAFT_36801, PHATRDRAFT_9984, PHATRDRAFT_16283, PHATRDRAFT_47199, PHATRDRAFT_48932, Phatr3_EG01588, Phatr_11048, PHATRDRAFT_46146, PHATRDRAFT_draft371

Subsystem: Biosynthesis of steroids: Ubiquinone/Terpenoid-quinone biosynthesis